# Chromatin assembly complex (CAF-1 complex)

Organism: Homo sapiens
Source: CORUM
Cell line: HEKK293 cells
Purification: anti bait coimmunoprecipitation; molecular sieving
Reference: PMID 7600578

Caf-1 complex assembles nucleosomes in a replication-dependent manner.

Subunits (3):
- CHAF1A (chromatin assembly factor 1 subunit A): Chromatin assembly factor 1 subunit A
- RBBP4 (RB binding protein 4, chromatin remodeling factor): Histone-binding protein RBBP4
- CHAF1B (chromatin assembly factor 1 subunit B): Chromatin assembly factor 1 subunit B

Functions: mitotic S phase; nucleus; DNA replication; DNA topological change; chromosome organization
